MNXR198256: UDP-glucose:4-methylthiobutylthiohydroximate S-beta-D-glucosyltransferase

Reaction: UDP (MNXM1102128) + 3-Methylthiopropyl-desulfoglucosinolate (MNXM1370905) + H(+) (MNXM1) = UDP-alpha-D-glucose (MNXM1364019) + 4-Methylthiobutylthiohydroximate (MNXM5004)
Mass and charge balanced.
Compounds:
- UDP (MNXM1102128; chebi:58223), C9H11N2O12P2, charge -3, SMILES O=C1C=CN([C@@H]2O[C@H](COP(=O)([O-])OP(=O)([O-])[O-])[C@@H](O)[C@H]2O)C(=O)N1
- 3-Methylthiopropyl-desulfoglucosinolate (MNXM1370905; chebi:80985), C11H21NO6S2, charge 0, SMILES CSCCC/C(=N/O)S[C@@H]1O[C@H](CO)[C@@H](O)[C@H](O)[C@H]1O
- H(+) (MNXM1; mnx:PROTON), H, charge 1, SMILES [H+]
- UDP-alpha-D-glucose (MNXM1364019; chebi:58885), C15H22N2O17P2, charge -2, SMILES O=C1C=CN([C@@H]2O[C@H](COP(=O)([O-])OP(=O)([O-])O[C@H]3O[C@H](CO)[C@@H](O)[C@H](O)[C@H]3O)[C@@H](O)[C@H]2O)C(=O)N1
- 4-Methylthiobutylthiohydroximate (MNXM5004; chebi:80984), C5H11NOS2, charge 0, SMILES CSCCC/C(S)=N/O
EC numbers: 2.4.1.195 (N-hydroxythioamide S-beta-glucosyltransferase)

The same reaction in each source database:
- MetaCyc RXN-2208: UDP-alpha-D-glucose + (Z)-omega-(methylsulfanyl)butyl-thiohydroximate => H+ + 3-(methylsulfanyl)propyl-desulfoglucosinolate + UDP
- ModelSEED rxn14074 (UDP-glucose:4-methylthiobutylthiohydroximate S-beta-D-glucosyltransferase; R08668; UDP-glucose:4-methylthiobutylthiohydroximateS-beta-D-glucosyltransferase): UDP-glucose + H+ + 4-Methylthiobutylthiohydroximate = UDP + 3-Methylthiopropyl-desulfoglucosinolate
- ModelSEED rxn23783 (RXN-2208.c): H+ + 4-Methylthiobutylthiohydroximate + UDP-GLUCOSE = UDP + 3-Methylthiopropyl-desulfoglucosinolate
